galactomannan degradation locus of Caldanaerobius polysaccharolyticus (PUL0217)

Experimentally studied polysaccharide utilization locus (dbCAN-PUL).
Substrate: galactomannan
Direction: degradation
Organism: Caldanaerobius polysaccharolyticus
Genome: NZ_KE386494.1, 1052130-1059390
Loci: CALPO_RS0106040-CALPO_RS0106070
Evidence: RNA-Seq
PMID: 25342756
CAZyme families: GH130_2,GH5_36
Paper: Structural and biochemical basis for mannan utilization by Caldanaerobius polysaccharolyticus strain ATCC BAA-17. 25342756, J Biol Chem. 2014 Dec 12;289(50):34965-77. doi: 10.1074/jbc.M114.579904. Epub 2014 Oct 23.

Hemicelluloses, the polysaccharide component of plant cell walls, represent one of the most abundant biopolymers in nature. The most common hemicellulosic constituents of softwoods, such as conifers and cycads, are mannans consisting of a 1,4-linked beta-mannopyranosyl main chain with branch decorations. Efforts toward the utilization of hemicellulose for bioconversion into cellulosic biofuels have resulted in the identification of several families of glycoside hydrolases that can degrade mannan. However, effective biofermentation of manno-oligosaccharides is limited by a lack of appropriate uptake route in ethanologenic organisms. Here, we used transcriptome sequencing to gain insights into mannan degradation by the thermophilic anaerobic bacterium Caldanaerobius polysaccharolyticus. The most highly up-regulated genes during mannan fermentation occur in a cluster containing several genes encoding enzymes for efficient mannan hydrolysis as well as a solute-binding protein (CpMnBP1) that exhibits specificity for short mannose polymers but exhibited the flexibility to accommodate branched polysaccharide decorations. Co-crystal structures of CpMnBP1 in complex with mannobiose (1.4-A resolution) and mannotriose (2.2-A resolution) revealed the molecular rationale for chain length and oligosaccharide specificity. Calorimetric analysis of several active site variants confirmed the roles of residues critical to the function of CpMnBP1. This work represents the first biochemical characterization of a mannose-specific solute-binding protein and provides a framework for engineering mannan utilization capabilities for microbial fermentation.

Genes in order:

CALPO_RS0106040, 1-555 (-): phosphodiesterase
CALPO_RS0106045, 674-1657 (-): CAZyme, GH130_2
CALPO_RS0106050, 1691-2515 (-): transporter, TC 3.A.1.1.11
CALPO_RS0106055, 2545-3423 (-): transporter, TC 3.A.1.1.11
CALPO_RS0106060, 3511-4854 (-): transporter, TC 3.A.1.1.40
CALPO_RS0106065, 5009-6025 (-): transcription factor, LacI,DBD-SUPERFAMILY + 0036955
CALPO_RS0106070, 6269-7261 (-): CAZyme, GH5_36